Simplexvirus envelope glycoprotein D
KEGG ortholog K19264
Symbol: gD

Pathways
- Virion - Herpesvirus (map03266)
- Viral protein interaction with cytokine and cytokine receptor (map04061)
- Herpes simplex virus 1 infection (map05168)

Networks
- Herpes simplex virus 1 (HSV-1) (nt06168)
- TNF signaling (nt06516)
- HSV gD to HVEM-NFKB signaling pathway (N00560)

Functional classification
- KEGG Orthology (KO) > Brite Hierarchies > Protein families: signaling and cellular processes > Glycosaminoglycan binding proteins
- KEGG Orthology (KO) > Brite Hierarchies > Viral protein families > Viral proteins
- KEGG Orthology (KO) > Brite Hierarchies > Viral protein families > Viral fusion proteins
- Glycosaminoglycan binding proteins > Heparan sulfate / Heparin > Microbial pathogens
- Viral proteins > dsDNA viruses > Human herpes simplex virus 1/2
- Viral fusion proteins > Class III fusion proteins > Herpesviridae
- Virus entry [br03220.html] > Viral entry protein - human receptor protein interactions
- Virus entry [br03220.html] > Viral entry protein - non-protein receptor interactions
- Viral network perturbations [br03223.html] > Cytokine-cytokine receptor interaction

References
- Bhargava AK et al. Herpes simplex virus glycoprotein D relocates nectin-1 from intercellular contacts. Virology 499:267-277 (2016) doi:10.1016/j.virol.2016.09.019
- Reske A et al. Understanding HSV-1 entry glycoproteins. Rev Med Virol 17:205-15 (2007) doi:10.1002/rmv.531
